Pathway: peptidoglycan biosynthesis
Organism: Clostridium tetani (strain Massachusetts / E88)

Class: Cell wall biogenesis

Member: D-alanine--D-alanine ligase A, gene ddlA (CTC_00683), UniProt Q897P8, EC 6.3.2.4
  2 D-alanine + ATP = D-alanyl-D-alanine + ADP + phosphate + H(+) [RHEA:11224]
  Cofactors: Mg(2+), Mn(2+)
  Location: Cytoplasm
  Evidence for the pathway: by sequence model
Member: D-alanine--D-alanine ligase B, gene ddlB (CTC_00291), UniProt Q898Z5, EC 6.3.2.4
  2 D-alanine + ATP = D-alanyl-D-alanine + ADP + phosphate + H(+) [RHEA:11224]
  Cofactors: Mg(2+), Mn(2+)
  Location: Cytoplasm
  Function: Cell wall formation.
  Evidence for the pathway: by sequence model
Member: Phospho-N-acetylmuramoyl-pentapeptide-transferase, gene mraY (CTC_01630), UniProt Q894B9, EC 2.7.8.13
  UDP-N-acetyl-alpha-D-muramoyl-L-alanyl-gamma-D-glutamyl-meso-2,6-diaminopimeloyl-D-alanyl-D-alanine + di-trans,octa-cis-undecaprenyl phosphate = di-trans,octa-cis-undecaprenyl diphospho-N-acetyl-alpha-D-muramoyl-L-alanyl-D-glutamyl-meso-2,6-diaminopimeloyl-D-alanyl-D-alanine + UMP [RHEA:28386]
  Cofactors: Mg(2+)
  Location: Cell membrane; Multi-pass membrane protein
  Evidence for the pathway: by sequence model
Member: UDP-N-acetylglucosamine 1-carboxyvinyltransferase 1, gene murA1 (CTC_00169), UniProt Q899K4, EC 2.5.1.7
  phosphoenolpyruvate + UDP-N-acetyl-alpha-D-glucosamine = UDP-N-acetyl-3-O-(1-carboxyvinyl)-alpha-D-glucosamine + phosphate [RHEA:18681]
  Location: Cytoplasm
  Function: Cell wall formation. Adds enolpyruvyl to UDP-N-acetylglucosamine.
  Evidence for the pathway: by sequence model
Member: UDP-N-acetylglucosamine 1-carboxyvinyltransferase 2, gene murA2 (CTC_00314), UniProt Q898X3, EC 2.5.1.7
  phosphoenolpyruvate + UDP-N-acetyl-alpha-D-glucosamine = UDP-N-acetyl-3-O-(1-carboxyvinyl)-alpha-D-glucosamine + phosphate [RHEA:18681]
  Location: Cytoplasm
  Function: Cell wall formation. Adds enolpyruvyl to UDP-N-acetylglucosamine.
  Evidence for the pathway: by sequence model
Member: UDP-N-acetylenolpyruvoylglucosamine reductase, gene murB (CTC_02496), UniProt Q890Y6, EC 1.3.1.98
  UDP-N-acetyl-alpha-D-muramate + NADP(+) = UDP-N-acetyl-3-O-(1-carboxyvinyl)-alpha-D-glucosamine + NADPH + H(+) [RHEA:12248]
  Cofactors: FAD
  Location: Cytoplasm
  Function: Cell wall formation.
  Evidence for the pathway: by sequence model
Member: UDP-N-acetylmuramate--L-alanine ligase, gene murC (CTC_00185), UniProt Q899J1, EC 6.3.2.8
  UDP-N-acetyl-alpha-D-muramate + L-alanine + ATP = UDP-N-acetyl-alpha-D-muramoyl-L-alanine + ADP + phosphate + H(+) [RHEA:23372]
  Location: Cytoplasm
  Function: Cell wall formation.
  Evidence for the pathway: by sequence model
Member: UDP-N-acetylmuramoylalanine--D-glutamate ligase, gene murD (CTC_00213), UniProt Q899G5, EC 6.3.2.9
  UDP-N-acetyl-alpha-D-muramoyl-L-alanine + D-glutamate + ATP = UDP-N-acetyl-alpha-D-muramoyl-L-alanyl-D-glutamate + ADP + phosphate + H(+) [RHEA:16429]
  Location: Cytoplasm
  Function: Cell wall formation. Catalyzes the addition of glutamate to the nucleotide precursor UDP-N-acetylmuramoyl-L-alanine (UMA).
  Evidence for the pathway: by sequence model
Member: UDP-N-acetylmuramoyl-L-alanyl-D-glutamate--2,6-diaminopimelate ligase, gene murE (CTC_01632), UniProt Q894B7, EC 6.3.2.13
  UDP-N-acetyl-alpha-D-muramoyl-L-alanyl-D-glutamate + meso-2,6-diaminopimelate + ATP = UDP-N-acetyl-alpha-D-muramoyl-L-alanyl-gamma-D-glutamyl-meso-2,6-diaminopimelate + ADP + phosphate + H(+) [RHEA:23676]
  Cofactors: Mg(2+)
  Location: Cytoplasm
  Function: Catalyzes the addition of meso-diaminopimelic acid to the nucleotide precursor UDP-N-acetylmuramoyl-L-alanyl-D-glutamate (UMAG) in the biosynthesis of bacterial cell-wall peptidoglycan.
  Evidence for the pathway: by sequence model
Member: UDP-N-acetylglucosamine--N-acetylmuramyl-(pentapeptide) pyrophosphoryl-undecaprenol N-acetylglucosamine transferase, gene murG (CTC_01743), UniProt Q893R7, EC 2.4.1.227
  di-trans,octa-cis-undecaprenyl diphospho-N-acetyl-alpha-D-muramoyl-L-alanyl-D-glutamyl-meso-2,6-diaminopimeloyl-D-alanyl-D-alanine + UDP-N-acetyl-alpha-D-glucosamine = di-trans,octa-cis-undecaprenyl diphospho-[N-acetyl-alpha-D-glucosaminyl-(1->4)]-N-acetyl-alpha-D-muramoyl-L-alanyl-D-glutamyl-meso-2,6-diaminopimeloyl-D-alanyl-D-alanine + UDP + H(+) [RHEA:31227]
  Location: Cell membrane; Peripheral membrane protein; Cytoplasmic side
  Function: Cell wall formation. Catalyzes the transfer of a GlcNAc subunit on undecaprenyl-pyrophosphoryl-MurNAc-pentapeptide (lipid intermediate I) to form undecaprenyl-pyrophosphoryl-MurNAc-(pentapeptide)GlcNAc (lipid intermediate II).
  Evidence for the pathway: by sequence model
Member: Penicillin-binding protein 1A, gene pbpA (CTC_02242), UniProt Q891X1, EC 2.4.99.28, 3.4.16.4
  [GlcNAc-(1->4)-Mur2Ac(oyl-L-Ala-gamma-D-Glu-L-Lys-D-Ala-D-Ala)](n)-di-trans,octa-cis-undecaprenyl diphosphate + beta-D-GlcNAc-(1->4)-Mur2Ac(oyl-L-Ala-gamma-D-Glu-L-Lys-D-Ala-D-Ala)-di-trans,octa-cis-undecaprenyl diphosphate = [GlcNAc-(1->4)-Mur2Ac(oyl-L-Ala-gamma-D-Glu-L-Lys-D-Ala-D-Ala)](n+1)-di-trans,octa-cis-undecaprenyl diphosphate + di-trans,octa-cis-undecaprenyl diphosphate + H(+) [RHEA:23708]
  Preferential cleavage: (Ac)2-L-Lys-D-Ala-|-D-Ala. Also transpeptidation of peptidyl-alanyl moieties that are N-acyl substituents of D-alanine.
  Location: Cell membrane; Single-pass type II membrane protein
